Subunit: CASP8AP2
Organism: Homo sapiens

Complexes listed under this subunit:
1. CASP8AP2 x2 [PDB; PDB:6aoz, PDB:6ano, PDB:6ap0]